multiple antiapoptotic pathways from igf-1r signaling lead to bad phosphorylation
Signed pathway graph from BioCarta. Organism: Homo sapiens.

IGF-1/IGF-1/IGF-1R-alpha/IGF-1R-alpha/IGF-1R-beta/IGF-1R-beta/14-3-3 activates or gives rise to (+) RAF1; SHC/GRB2/SOS-1
SHC/GRB2/SOS-1 activates or gives rise to (+) HRAS
RAF1 activates or gives rise to (+) BAD; RAF1
guanosine 5`-triphosphate activates or gives rise to (+) nucleoside diphosphate; HRAS
HRAS activates or gives rise to (+) nucleoside diphosphate
IRS1 activates or gives rise to (+) PI3K
MAPK3 activates or gives rise to (+) BAD
BAD promotes (+) apoptosis (process); cell growth and/or maintenance (process)

Genes (6): BAD, GRB2, HRAS, IRS1, MAPK3, RAF1